Drug: Phenprocoumon (USAN/INN)
KEGG drug D05457
Also called: Liquamar (TN)

Properties:
- Formula: C18H16O3
- Exact mass: 280.1099
- Mol weight: 280.32

Efficacy:
- Anticoagulant, Vitamin K antagonist

Targets:
- VKORC1

Pathways of the targets:
- Ubiquinone and other terpenoid-quinone biosynthesis (hsa00130)

Class:
- Blood modifier agent
- DG01950  Antithrombotic agent
- DG01708  Coumarin anticoagulant
- DG01759  Dicumarol type coumarin derivative

Classification:
- Anatomical Therapeutic Chemical (ATC) classification > B BLOOD AND BLOOD FORMING ORGANS > B01 ANTITHROMBOTIC AGENTS > B01A ANTITHROMBOTIC AGENTS > B01AA Vitamin K antagonists > B01AA04 Phenprocoumon
- Drug groups > Blood modifier agent > DG01950  Antithrombotic agent > DG01708  Coumarin anticoagulant > DG01759  Dicumarol type coumarin derivative
- Target-based classification of drugs > Enzymes > Oxidoreductases (EC1) > Vitamin-K-epoxide reductase > VKORC1

Comment:
- Coumarin derivative
- ATC code: B01AA04

Cross-references:
- CAS: 435-97-2
- PubChem: 47207126
- LigandBox: D05457
- NIKKAJI: J5.733I
